# IgG4 - Ig lambda 3 immunoglobulin complex, constant regions
Organism: Homo sapiens
Complex Portal accession: CPX-6952
Also called: IgG antibody complex
Assembly: Heterotetramer

Membrane-bound or secreted glycoprotein produced by B lymphocytes. In the recognition phase of humoral immunity, the membrane-bound immunoglobulins serve as receptors which, upon binding of a specific antigen, trigger the clonal expansion and differentiation of B lymphocytes into immunoglobulin-secreting plasma cells. Secreted immunoglobulins (also known as antibodies) mediate the effector phase of humoral immunity, which results in the elimination of bound antigens. IgG occurs predominantly in secreted form and is responsible for longlasting humoral immunity.

Properties: Immunoglobulins consist of two heavy (H) and two light (L) chain subunits. All subunits both contain extracellular constant and variable domains; the variable domains are omitted from this entry as they are unique to each B cell. The antigen binding site is formed by three regions of sequence variability (the complementarity determining regions, or CDRs) of one heavy chain pairing with the three CDRs of its associated light chain. The variable domains are assembled by a process called V-(D)-J rearrangement and can then be subjected to somatic hypermutations which, after exposure to antigen and selection, allow affinity maturation for a particular antigen. Thus, each immunoglobulin has two antigen binding sites with remarkable affinity for a specific antigen.

Gene Ontology: plasma membrane (GO:0005886); adaptive immune response (GO:0002250); antigen binding (GO:0003823); immunoglobulin receptor binding (GO:0034987); IgG immunoglobulin complex (GO:0071735); B cell receptor signaling pathway (GO:0050853); extracellular space (GO:0005615)

Components:
- IGHG4 (Immunoglobulin heavy constant gamma 4, UniProt P01861), 2 copies
- IGLC3 (Immunoglobulin lambda constant 3, UniProt P0DOY3), 2 copies

Reactome: R-HSA-182629
Evidence: biological system reconstruction evidence based on inference from background scientific knowledge used in manual assertion (ECO:0005547)
References: PMID 20176268